MNXR117785: RXN-12875.c

Reaction: L-threonate (MNXM1364438) = (2R,3R)-tartrate (MNXM737997)
Not balanced or not checked.
Compounds:
- L-threonate (MNXM1364438; chebi:57561), C4H7O5, charge -1, SMILES O=C([O-])[C@H](O)[C@@H](O)CO
- (2R,3R)-tartrate (MNXM737997; chebi:30924), C4H4O6, charge -2, SMILES O=C([O-])[C@H](O)[C@@H](O)C(=O)[O-]

The same reaction in each source database:
- MetaCyc RXN-12875: L-threonate => L-tartrate
- ModelSEED rxn23224 (RXN-12875.c): Threonate = Tartrate
